Curated chemical-gene interactions, Comparative Toxicogenomics Database
Organism: Mus musculus

The compound results in increased expression of mRNA:
- Atf4, Atf6, Ddit3, Hspa5, Itpr1, Itpr2, Mfn2, Pacs2 (PMID 28223344)

The compound results in decreased expression of mRNA:
- Cs (PMID 28223344)

Interactions in context:
- ursodoxicoltaurine inhibits the reaction [the compound results in increased expression of ATF4 mRNA] (PMID 28223344)
- [the compound co-treated with Dietary Fats] results in increased expression of ATF6 mRNA (PMID 28223344)
- ursodoxicoltaurine inhibits the reaction [[the compound co-treated with Dietary Fats] results in increased expression of ATF6 mRNA] (PMID 28223344)
- ursodoxicoltaurine inhibits the reaction [the compound results in increased expression of ATF6 mRNA] (PMID 28223344)
- [the compound co-treated with Dietary Fats] results in decreased activity of CS protein (PMID 28223344)
- ursodoxicoltaurine inhibits the reaction [[the compound co-treated with Dietary Fats] results in decreased activity of CS protein] (PMID 28223344)
- ursodoxicoltaurine inhibits the reaction [the compound results in decreased expression of CS mRNA] (PMID 28223344)
- [the compound co-treated with Dietary Fats] results in increased expression of DDIT3 mRNA (PMID 28223344)
- ursodoxicoltaurine inhibits the reaction [[the compound co-treated with Dietary Fats] results in increased expression of DDIT3 mRNA] (PMID 28223344)
- ursodoxicoltaurine inhibits the reaction [the compound results in increased expression of DDIT3 mRNA] (PMID 28223344)
- [the compound co-treated with Dietary Fats] results in increased expression of HSPA5 mRNA (PMID 28223344)
- ursodoxicoltaurine inhibits the reaction [[the compound co-treated with Dietary Fats] results in increased expression of HSPA5 mRNA] (PMID 28223344)
- ursodoxicoltaurine inhibits the reaction [the compound results in increased expression of HSPA5 mRNA] (PMID 28223344)
- [the compound co-treated with Dietary Fats] results in increased expression of ITPR1 mRNA (PMID 28223344)
- ursodoxicoltaurine inhibits the reaction [[the compound co-treated with Dietary Fats] results in increased expression of ITPR1 mRNA] (PMID 28223344)
- ursodoxicoltaurine inhibits the reaction [the compound results in increased expression of ITPR1 mRNA] (PMID 28223344)
- [the compound co-treated with Dietary Fats] results in increased expression of ITPR2 mRNA (PMID 28223344)
- ursodoxicoltaurine inhibits the reaction [[the compound co-treated with Dietary Fats] results in increased expression of ITPR2 mRNA] (PMID 28223344)
- ursodoxicoltaurine inhibits the reaction [the compound results in increased expression of ITPR2 mRNA] (PMID 28223344)
- [LIPC gene mutant form co-treated with LIPG gene mutant form] results in increased abundance of the compound (PMID 24777581)
- [the compound co-treated with Dietary Fats] results in increased expression of MFN2 mRNA (PMID 28223344)
- ursodoxicoltaurine inhibits the reaction [[the compound co-treated with Dietary Fats] results in increased expression of MFN2 mRNA] (PMID 28223344)
- [the compound co-treated with Dietary Fats] results in increased expression of PACS2 mRNA (PMID 28223344)
- ursodoxicoltaurine inhibits the reaction [[the compound co-treated with Dietary Fats] results in increased expression of PACS2 mRNA] (PMID 28223344)
- [the compound co-treated with Dietary Fats] results in increased activity of PC protein (PMID 28223344)
- ursodoxicoltaurine inhibits the reaction [[the compound co-treated with Dietary Fats] results in increased activity of PC protein] (PMID 28223344)
- Imipramine inhibits the reaction [TNF protein results in increased abundance of the compound] (PMID 15946935)
- TNF protein results in increased abundance of the compound (PMID 15946935)
- [the compound co-treated with Dietary Fats] results in increased expression of VDAC1 mRNA (PMID 28223344)
- ursodoxicoltaurine inhibits the reaction [[the compound co-treated with Dietary Fats] results in increased expression of VDAC1 mRNA] (PMID 28223344)

Effects on cell and tissue processes:
- the compound results in increased gluconeogenesis, in Liver (PMID 28223344)
- ursodoxicoltaurine inhibits the reaction [the compound results in increased gluconeogenesis], in Liver (PMID 28223344)
- [2,3,7,8-tetrachlorodibenzofuran results in increased positive regulation of ceramide biosynthetic process] which results in increased abundance of the compound, in Liver (PMID 34097992)
- AHR gene mutant form inhibits the reaction [[2,3,7,8-tetrachlorodibenzofuran results in increased positive regulation of ceramide biosynthetic process] which results in increased abundance of the compound], in Liver (PMID 34097992)

Compound: N-palmitoylsphingosine (MeSH C097760)
